Organism: Bacillus subtilis 168
Source: SubtiWiki

Genes in order:
1. sftA (BSU_29805): DNA translocase
2. murC (BSU_29790): UDP-N-acetylmuramoyl-L-alanine synthetase

Operon: sftA to murC operon
